Regulon: FdsR regulon
Species: Burkholderia cepacia AMMD
Database: RegPrecise 3
Biological process: Formate oxydation
Effector: Formate
Regulator family: ModE
Regulator locus tag: Bamb_0898
Regulog: FdsR - Burkholderia
Regulator type: Transcription factor
Regulation mode: repressor (activator)
Size: 5 genes in 2 operons
Method: comparative genomics reconstruction; positions are relative to the first gene's start codon

Regulated operons:
- fdsG-fdsB-fdsA-fdsD. Sites: TTATGCACTCCGATTTCCTAT at -131 (score 6); ATATGCATTCCTAGCGCATAT at -44 (score 5.3). Genes: fdsG (Bamb_0897): NAD-dependent formate dehydrogenase (EC 1.2.1.2), gamma subunit; fdsB (Bamb_0896): NAD-dependent formate dehydrogenase (EC 1.2.1.2), beta subunit; fdsA (Bamb_0895): NAD-dependent formate dehydrogenase (EC 1.2.1.2), alpha subunit; fdsD (Bamb_0894): NAD-dependent formate dehydrogenase (EC 1.2.1.2), delta subunit.
- fdsR. Sites: ATATGCGCTAGGAATGCATAT at -108 (score 5.3); ATAGGAAATCGGAGTGCATAA at -21 (score 6). Genes: fdsR (Bamb_0898): Formate dehydrogenase transcriptional regulator FdsR, ModE family.
